# RAB18
Organism: Homo sapiens
Identifier: Q9NP72
Protein name: Ras-related protein Rab-18

Regulation collected from pathway and interaction resources:
CREB1 (Cyclic AMP-responsive element-binding protein 1) induces transcription of RAB18 [ExTRI, NTNU.Curated; PMID 23471881]
E2F4 (Transcription factor E2F4) regulates transcription of RAB18 [HTRIdb; PMID 17531812]
FOXP3 (Forkhead box protein P3) regulates transcription of RAB18 [HTRIdb; PMID 20554955]
hsa-miR-200b-3p targets the mRNA of RAB18 [miRTarBase; PMID 24477653]
Binding partners, no direction known: PDE6D [HPRD, SPIKE; PMID 16169070]; TOM1L1 [HPRD, SPIKE; PMID 16169070]

Intercellular roles and location: intracellular, plasma membrane